SDCBP2P1 (Homo sapiens): relations recorded in Comparative Toxicogenomics Database

SDCBP2P1 is affected by cadmium dichloride [PMID 26472689].